ETS1: innate immunity interactions
Curated in InnateDB. Organism: Homo sapiens.

ETS1 physically associates with IL15 promoter (physical association; ETS1 DNA, IL5 DNA). electrophoretic mobility shift assay, PMID 10212281
ETS1 physically associates with KIR2DL4 (physical association; ETS1 DNA, KIR2DL4 DNA). chromatin immunoprecipitation assay, mononuclear cell, peripheral blood, PMID 18945643
ETS1 physically associates with KIR2DL4 promoter (physical association; ETS1 DNA, KIR2DL4 DNA). chromatin immunoprecipitation assay, natural killer cell, lymphoma cell line, PMID 22467658
GATA3 physically associates with the ETS1 gene (physical association; ETS1 DNA). chromatin immunoprecipitation assay, T-helper 1 cell, peripheral blood, PMID 23232398
GATA3 physically associates with the ETS1 gene (physical association; ETS1 DNA). chromatin immunoprecipitation assay, T-helper 2 cell, peripheral blood, PMID 23232398
TBX21 (T-bet) physically associates with the ETS1 gene (physical association; ETS1 DNA). chromatin immunoprecipitation assay, T-helper 1 cell, peripheral blood, PMID 23232398